Organism: Homo sapiens
Source: PhosphoSitePlus regulatory sites

Modified sites with a known effect (4):
- S176 phosphorylation: GGGYTCQsGSGWDEF | function: intracellular localization | process: cell adhesion, inhibited | PMID 38477878
- K2066 ubiquitylation: IDPHRNEkLTVDSAI | domain Plectin | function: protein degradation | PMID 26676607
- R2834 methylation: SGSRSGSrSGSRSGS | function: molecular association, regulation | process: cell adhesion, induced | note: recruitment into desmosomes, R2834H mutant impaired recruitment and ablated phosphorylation of six serine residues within the GSK3 cascades. facilitates GSK3 interactions with Desmoplakin | PMID 25733715
- S2849 phosphorylation: RSGSRRGsFDATGNS | function: molecular association, regulation | process: cytoskeletal reorganization; cell adhesion, inhibited | note: DP-S2849G-GFP decreased Dsg3 expression, keratin retraction, increases association of PKC with Rack1; Desmoplakin S2849 phosphorylation may negatively regulate its interaction with the networks of keratin intermediate filaments. | PMID 25010392; 7525582

Protein: DSP (desmoplakin)
Protein type: Cell adhesion; Cytoskeletal; Motility/polarity/chemotaxis
UniProt: P15924
